Organism: Homo sapiens
Source: PhosphoSitePlus regulatory sites

Modified sites with a known effect (1):
- T96 phosphorylation: KFTATMStPDKKASQ | process: cell cycle regulation; transcription, induced | PMID 24475316

Protein: LIN9 (lin-9 DREAM MuvB core complex component)
Protein type: Cell cycle regulation; Transcription, coactivator/corepressor; Tumor suppressor
UniProt: Q5TKA1
